# SNARE complex (Snap25, Stx1a, Vamp2, Cplx1, Cplx3)

Organism: Mammalia
Source: CORUM
Purification: cosedimentation
Reference: PMID 15911881

SNARE (N-ethylmaleimide-sensitive factor attachment protein receptor) complexes are responsible for membrane fusion in the secretory pathway.

Subunits (5):
- Cplx1: Complexin-1
- Snap25: Synaptosomal-associated protein 25
- Vamp2: Vesicle-associated membrane protein 2
- Stx1a: Syntaxin-1A
- Cplx3: Complexin-3

Functions: vesicle fusion; synaptic vesicle transport; synaptic vesicle exocytosis
